Pathway: pentose phosphate pathway
Organism: Thermomicrobium roseum (strain ATCC 27502 / DSM 5159 / P-2)

Class: Carbohydrate degradation

Sub-pathway: D-ribose 5-phosphate from D-ribulose 5-phosphate (non-oxidative stage)
Step 1 of 1: Ribose-5-phosphate isomerase A, gene rpiA (trd_0478), UniProt B9KYD3, EC 5.3.1.6
  aldehydo-D-ribose 5-phosphate = D-ribulose 5-phosphate [RHEA:14657]
  Evidence for the pathway: by sequence model
